EC 3.5.5.1: nitrilase (BRENDA) (part 5 of 8)
Reaction: A nitrile + 2 H2O = a carboxylate + NH3

Vejvoda, V.; Kubac, D.; Davidova, A.; Kaplan, O.; Sulc, M.; Sveda, O.; Chaloupkova, R.; Martinkova, L. Purification and characterization of nitrilase from Fusarium solani IMI196840 (2010), Process Biochem., 45, 1115-1120.
Organisms: Fusarium solani, Fusarium solani IMI196840, Fusarium solani O1
Substrates and products: 2-cyanopyridine + 2 H2O -> 2-pyridinecarboxylic acid + NH3 (7% activity compared to benzonitrile) [Fusarium solani]; 3-aminobenzonitrile + H2O -> 3-aminobenzoic acid + NH3 (2% activity compared to benzonitrile) [Fusarium solani]; 3-chlorobenzonitrile + H2O -> 3-chlorobenzoic acid + NH3 (11% activity compared to benzonitrile) [Fusarium solani, Fusarium solani IMI196840, Fusarium solani O1]; 3-cyanopyridine + 2 H2O -> 3-pyridinecarboxylic acid + NH3 (41% activity compared to benzonitrile) [Fusarium solani]; 3-hydroxybenzonitrile + H2O -> 3-hydroxybenzoic acid + NH3 (1% activity compared to benzonitrile) [Fusarium solani]; 3-tolunitrile + H2O -> 3-methylbenzoate + NH3 (9% activity compared to benzonitrile) [Fusarium solani]; 4-chlorobenzonitrile + H2O -> 4-chlorobenzoic acid + NH3 (19% activity compared to benzonitrile) [Fusarium solani, Fusarium solani IMI196840, Fusarium solani O1]; 4-cyanopyridine + 2 H2O -> 4-pyridinecarboxylic acid + NH3 (best substrate showing 217% activity compared to benzonitrile) [Fusarium solani, Fusarium solani IMI196840, Fusarium solani O1]; 4-tolunitrile + H2O -> 4-methylbenzoate + NH3 (5% activity compared to benzonitrile) [Fusarium solani]; benzonitrile + 2 H2O -> benzoic acid + NH3 (100% activity) [Fusarium solani, Fusarium solani IMI196840, Fusarium solani O1]; the enzyme is highly chemoselective, producing less than 2% amides as by-products [Fusarium solani, Fusarium solani IMI196840, Fusarium solani O1]
Activators (+): 2-Cyanopyridine (nitrilase inducer) [Fusarium solani]
Inhibitors (-): (CH3CO2)2Pb (13.9% residual activity at 1 mM) [Fusarium solani]; 2-mercaptoethanol (90.2% residual activity at 5 mM) [Fusarium solani]; Ag+ (1.7% residual activity at 1 mM) [Fusarium solani]; Al3+ (0.5% residual activity at 5 mM) [Fusarium solani]; Co2+ (75.8% residual activity at 1 mM) [Fusarium solani]; Cr3+ (27.8% residual activity at 1 mM) [Fusarium solani]; Cu2+ (88.3% residual activity at 1 mM) [Fusarium solani]; dithiothreitol (79% residual activity at 1 mM) [Fusarium solani]; EDTA (84.1% residual activity at 5 mM) [Fusarium solani]; Fe3+ (43.7% residual activity at 5 mM) [Fusarium solani]; Hg2+ (0.1% residual activity at 1 mM) [Fusarium solani]; Mg2+ (85.3% residual activity at 5 mM) [Fusarium solani]; Mn2+ (79.3% residual activity at 1 mM) [Fusarium solani]; Ni2+ (62% residual activity at 1 mM) [Fusarium solani]; Zn2+ (8.2% residual activity at 1 mM) [Fusarium solani]
Specific activity: after 20.3fold purification, the specific activity is 144 units/mg, while the crude enzyme exhibits a specific activity of 7.1 units/mg at pH 8.0 and 45°C [Fusarium solani]
Subunits: homooligomer (x * 40000, SDS-PAGE) [Fusarium solani]
Molecular weight: 40000 Da (x * 40000, SDS-PAGE) [Fusarium solani]; 550000 Da (gel filtration) [Fusarium solani]; 580000 Da (gel filtration) [Fusarium solani]
pH optimum: 7-9 [Fusarium solani]; 8 [Fusarium solani]
pH range: 6.5-9.5 [Fusarium solani]; 7-9 [Fusarium solani]
Temperature optimum: 40-45 °C [Fusarium solani]; 45 °C [Fusarium solani]
Temperature range: 35-50 °C [Fusarium solani]
Thermal stability: 46.8 °C (the melting temperature of the enzyme is 46.8°C) [Fusarium solani]; 49.3 °C (the melting temperature of the enzyme is 49.3°C) [Fusarium solani]
Purification: phenyl Sepharose column chromatography, Sephacryl S-200 gel filtration, and Q-Sepharose column chromatography [Fusarium solani]

Zhang, Z.; Xu, J.; He, Y.; Ouyang, L.; Liu, Y.; Imanaka, T. Efficient production of (R)-(-)-mandelic acid with highly substrate/product tolerant and enantioselective nitrilase of recombinant Alcaligenes sp. (2010), Process Biochem., 45, 887-891.
Organisms: Alcaligenes sp., Alcaligenes sp. ECU0401
Protein: C5IIS9 [Alcaligenes sp., Alcaligenes sp. ECU0401]
Substrates and products: mandelonitrile + 2 H2O -> (R)-mandelic acid + NH3 [Alcaligenes sp., Alcaligenes sp. ECU0401]
KM: 21.8 mM for mandelonitrile (at 30°C and pH 8.0) [Alcaligenes sp.]
kcat: 175 s-1 for mandelonitrile (at 30°C and pH 8.0) [Alcaligenes sp.]
kcat/KM: 8 mM-1 s-1 for mandelonitrile (at 30°C and pH 8.0) [Alcaligenes sp.]
Specific activity: 25.6 µmol/min/mg (purified enzyme, using mandelonitrile as substrate, at 30°C and pH 8.0) [Alcaligenes sp.]
Subunits: x * 38500, calculated from amino acid sequence [Alcaligenes sp.]
Molecular weight: 38500 Da (x * 38500, calculated from amino acid sequence) [Alcaligenes sp.]
pH optimum: 8 [Alcaligenes sp.]
pH range: 7-8.6 (the nitrilase activity was low at pH less 7.0 or pH above 8.6) [Alcaligenes sp.]
Temperature optimum: 45 °C [Alcaligenes sp.]
Temperature range: 35-60 °C [Alcaligenes sp.]
Thermal stability: 30-50 °C (the enzyme is quite stable at 30°C, with half-life of 63 h, the enzyme is labile at higher temperatures as revealed by half-lives of 35 h and 22 h at 40°C and 50°C, respectively) [Alcaligenes sp.]
Stability: the recombinant nitrilase (from Escherichia coli strain JM109/pNLE) is quite stable, the residual activity after 10 cycles of reaction is still over 40% of the initial activity [Alcaligenes sp.]
Cloning: expressed in Escherichia coli JM109 cells [Alcaligenes sp.]

Yang, C.; Wang, X.; Wei, D. A new nitrilase-producing strain named Rhodobacter sphaeroides LHS-305: biocatalytic characterization and substrate specificity (2011), Appl. Biochem. Biotechnol., 165, 1556-1567.
Organisms: Cereibacter sphaeroides, Cereibacter sphaeroides LHS-305
Substrates and products: 3-cyanopyridine + 2 H2O -> nicotinic acid + NH3 [Cereibacter sphaeroides, Cereibacter sphaeroides LHS-305]; acrylonitrile + 2 H2O -> acrylic acid + NH3 [Cereibacter sphaeroides, Cereibacter sphaeroides LHS-305]; benzonitrile + 2 H2O -> benzoic acid + NH3 [Cereibacter sphaeroides, Cereibacter sphaeroides LHS-305]; substrate specificity, overview. No activity with phenylacetonitrile, 4-methoxy-phenylacetonitrile, mandelonitrile, 2-amino propionitrile, and butyronitrile [Cereibacter sphaeroides, Cereibacter sphaeroides LHS-305]
Inhibitors (-): 3-Cyanopyridine (inhibitory by substrate inhibition above 400 mM) [Cereibacter sphaeroides]
KM: kinetics, overview [Cereibacter sphaeroides]
Specific activity: 0.075 µmol/min/mg (cell extract, pH 9.0, 30°C) [Cereibacter sphaeroides]
Expression: down-regulated (downregulation in cell culture by addition of 3-cyanopyridine, nicotinic acid, urea, phenylacetic acid, phenylacetonitrile, benzoic acid, acrylic acid, and slightly by nicotinamide) [Cereibacter sphaeroides]; up-regulated (upregulation in cell culture by addition of acetonitrile, phenylacetamide, and benzonitrile) [Cereibacter sphaeroides]
Source tissue: cell culture (optimization of culture conditions for nitrilase production, overview. Fe2+ is the best metal ion, pH 7.0 and 28°Care the best conditions, phenylacetamide is the best inducer) [Cereibacter sphaeroides]
pH optimum: 9 (best in Na2HPO4/KH2PO4 buffer compared to Na2CO3/NaHCO3 buffer) [Cereibacter sphaeroides]
Temperature optimum: 30 °C [Cereibacter sphaeroides]
Thermal stability: 30 °C (purified enzyme, half-life is 25 h) [Cereibacter sphaeroides]; 37 °C (purified enzyme, half-life is 21 h) [Cereibacter sphaeroides]; 50 °C (purified enzyme, half-life is 8 h) [Cereibacter sphaeroides]
Application: synthesis (nitrilases are useful biocatalysts for the hydrolysis of nitriles in a mild and environmentally friendly manner assuring a clean process and specificity with high yield) [Cereibacter sphaeroides]

Baum, S.; Williamson, D.S.; Sewell, T.; Stolz, A. Conversion of sterically demanding alpha,alpha-disubstituted phenylacetonitriles by the arylacetonitrilase from Pseudomonas fluorescens EBC191 (2012), Appl. Environ. Microbiol., 78, 48-57.
Organisms: Alcaligenes faecalis, Alcaligenes faecalis ATCC 8750, Rhodococcus sp., Synechocystis sp., Pseudomonas fluorescens, Pseudomonas fluorescens EBC191
Protein: nitA (Q5EG61) [Pseudomonas fluorescens, Pseudomonas fluorescens EBC191]
Natural substrates and products: 2-methyl-2-phenylpropionitrile + 2 H2O -> 2-methyl-2-phenylpropionic acid + NH3 [Alcaligenes faecalis, Rhodococcus sp., Synechocystis sp., Pseudomonas fluorescens, Pseudomonas fluorescens EBC191, Alcaligenes faecalis ATCC 8750]
Substrates and products: 2-hydroxy-2-phenylpropionitrile + 2 H2O -> 2-hydroxy-2-phenylpropionic acid + NH3 (acetophenone cyanohydrin, the substrate is transformed in cells to the corresponding acid (atrolactate) and amide (atrolactamide) at a ratio of about 3.4:1. The (R)-acid and the (S)-amide are formed preferentially from acetophenone cyanohydrin; product: i.e. atrolactic acid) [Alcaligenes faecalis, Rhodococcus sp., Synechocystis sp., Pseudomonas fluorescens, Pseudomonas fluorescens EBC191, Alcaligenes faecalis ATCC 8750]; 2-methyl-2-phenylpropionitrile + 2 H2O -> 2-methyl-2-phenylpropionic acid + NH3 (substrate contains a quaternary carbon atom in the alpha-position toward the nitrile group) [Alcaligenes faecalis, Rhodococcus sp., Synechocystis sp., Pseudomonas fluorescens, Pseudomonas fluorescens EBC191, Alcaligenes faecalis ATCC 8750]; benzonitrile + 2 H2O -> benzoate + NH3 [Alcaligenes faecalis, Rhodococcus sp., Synechocystis sp., Alcaligenes faecalis ATCC 8750]; the enzyme catalyzes the reactions of nitrilase, EC 3.5.5.1, and arylacetonitrilase, EC 3.5.5.5, substrate specificity and enantioselectivity, overview. Steric hindrance with amino acid residue Tyr54 impairs the binding or conversion of sterically demanding substrates, homology modelling [Alcaligenes faecalis, Rhodococcus sp., Synechocystis sp., Pseudomonas fluorescens, Pseudomonas fluorescens EBC191, Alcaligenes faecalis ATCC 8750]
KM: kinetic and chiral analysis, overview [Alcaligenes faecalis, Rhodococcus sp., Synechocystis sp., Pseudomonas fluorescens]
Specific activity: 0.1 µmol/min/mg (enzyme in cells, substrate benzonitrile in Na/K-phosphate buffer, pH 7.0, 30°C) [Synechocystis sp.]; 0.4 µmol/min/mg (enzyme in cells, substrate 2-methyl-2-phenylpropionitrile in Na/K-phosphate buffer, pH 7.0, 30°C) [Alcaligenes faecalis]; 1.9 µmol/min/mg (enzyme in cells, substrate 2-methyl-2-phenylpropionitrile in Na/K-phosphate buffer, pH 7.0, 30°C) [Pseudomonas fluorescens]; 14.1 µmol/min/mg (enzyme in cells, substrate benzonitrile in Na/K-phosphate buffer, pH 7.0, 30°C) [Rhodococcus sp.]
Function: generation of a model of the nitrilase by homology modeling, overview [Alcaligenes faecalis, Rhodococcus sp., Synechocystis sp., Pseudomonas fluorescens]
Variants: Y54A (site-directed mutagenesis, the mutant enzyme converts 2-hydroxy-2-phenylpropionitrile with about the same activity as that of the wild-type enzyme, but forms significantly reduced amounts of amides from mandelonitrile and acetophenone cyanohydrin, it shows different kinetics of acetophenone cyanohydrin conversion and product formation compared to the wild-type) [Pseudomonas fluorescens]; Y54F (site-directed mutagenesis, altered substrate specificity and enantioselectivity compared to the wild-type enzyme, overview) [Pseudomonas fluorescens]; Y54M (site-directed mutagenesis, altered substrate specificity and enantioselectivity compared to the wild-type enzyme, overview) [Pseudomonas fluorescens]; Y54P (site-directed mutagenesis, altered substrate specificity and enantioselectivity compared to the wild-type enzyme, overview) [Pseudomonas fluorescens]; Y54V (site-directed mutagenesis, altered substrate specificity and enantioselectivity compared to the wild-type enzyme, overview) [Pseudomonas fluorescens]
pH optimum: 7 (with substrate 2-methyl-2-phenylpropionitrile in Na/K-phosphate buffer) [Alcaligenes faecalis, Pseudomonas fluorescens]; 7 (with substrate benzonitrile in Na/K-phosphate buffer) [Rhodococcus sp., Synechocystis sp.]
Temperature optimum: 30 °C (assay at) [Alcaligenes faecalis, Rhodococcus sp., Synechocystis sp., Pseudomonas fluorescens]
Cloning: expression under the control of a rhamnose-inducible promoter in Escherichia coli strain JM109 [Alcaligenes faecalis, Rhodococcus sp., Synechocystis sp., Pseudomonas fluorescens]
Application: synthesis (recombinant cells expressing the enzyme are promising catalysts for the synthesis of stable chiral quaternary carbon centers from ketones) [Alcaligenes faecalis, Rhodococcus sp., Synechocystis sp., Pseudomonas fluorescens]

Petrickova, A.; Vesela, A.B.; Kaplan, O.; Kubac, D.; Uhnakova, B.; Malandra, A.; Felsberg, J.; Rinagelova, A.; Weyrauch, P.; K?en, V.; Bezouska, K.; Martinkova, L. Purification and characterization of heterologously expressed nitrilases from filamentous fungi (2012), Appl. Microbiol. Biotechnol., 93, 1553-1561.
Organisms: Fusarium verticillioides, Talaromyces marneffei, Talaromyces marneffei ATCC 18224
Protein: Q19A54 [Fusarium verticillioides]; PMAA_032480 (B6Q5I3) [Talaromyces marneffei, Talaromyces marneffei ATCC 18224]
Natural substrates and products: 2-cyanopyridine + 2 H2O -> pyridine 2-carboxylic acid + NH3 [Talaromyces marneffei, Talaromyces marneffei ATCC 18224]; 3-chlorobenzonitrile + 2 H2O -> 3-chlorobenzoate + NH3 [Talaromyces marneffei]; 3-cyanopyridine + 2 H2O -> pyridine 3-carboxylic acid + NH3 [Talaromyces marneffei, Talaromyces marneffei ATCC 18224]; 4-chlorobenzonitrile + 2 H2O -> 4-chlorobenzoate + NH3 [Talaromyces marneffei]; 4-cyanopyridine + 2 H2O -> pyridine 4-carboxylic acid + NH3 [Talaromyces marneffei, Talaromyces marneffei ATCC 18224]; benzonitrile + 2 H2O -> benzoate + NH3 [Talaromyces marneffei, Talaromyces marneffei ATCC 18224]; benzonitrile + 2 H2O -> benzoate + NH3 (preferred substrate) [Fusarium verticillioides]; phenylacetonitrile + 2 H2O -> phenylacetate + NH3 [Talaromyces marneffei, Talaromyces marneffei ATCC 18224]
Substrates and products: 3-chlorobenzonitrile + 2 H2O -> 3-chlorobenzoate + NH3 [Fusarium verticillioides]; 3-cyanopyridine + 2 H2O -> pyridine 3-carboxylic acid + NH3 [Fusarium verticillioides]; 4-chlorobenzonitrile + 2 H2O -> 4-chlorobenzoate + NH3 [Fusarium verticillioides]; 4-cyanopyridine + 2 H2O -> pyridine 4-carboxylic acid + NH3 [Fusarium verticillioides]; no activity with 2-cyanopyridine [Fusarium verticillioides]; phenylacetonitrile + 2 H2O -> phenylacetate + NH3 [Fusarium verticillioides]
KM: 0.41 mM for Benzonitrile (pH 8.0, 30°C, recombinant enzyme) [Fusarium verticillioides]; 0.75 mM for phenylacetonitrile (pH 8.0, 30°C, recombinant enzyme) [Fusarium verticillioides]; 0.93 mM for 3-chlorobenzonitrile (pH 8.0, 30°C, recombinant enzyme) [Fusarium verticillioides]; 1.3 mM for 4-chlorobenzonitrile (pH 8.0, 30°C, recombinant enzyme) [Fusarium verticillioides]; 2.2 mM for 4-cyanopyridine (pH 8.0, 30°C, recombinant enzyme) [Fusarium verticillioides]; 2.6 mM for 4-chlorobenzonitrile (pH 8.0, 30°C, recombinant enzyme) [Talaromyces marneffei]; 3.2 mM for 3-Cyanopyridine (pH 8.0, 30°C, recombinant enzyme) [Fusarium verticillioides]; 7.9 mM for Benzonitrile (pH 8.0, 30°C, recombinant enzyme) [Talaromyces marneffei]; 9.1 mM for phenylacetonitrile (pH 8.0, 30°C, recombinant enzyme) [Talaromyces marneffei]; 11.1 mM for 3-chlorobenzonitrile (pH 8.0, 30°C, recombinant enzyme) [Talaromyces marneffei]; 11.7 mM for 2-Cyanopyridine (pH 8.0, 30°C, recombinant enzyme) [Talaromyces marneffei]; 15.4 mM for 4-cyanopyridine (pH 8.0, 30°C, recombinant enzyme) [Talaromyces marneffei]; 34.4 mM for 3-Cyanopyridine (pH 8.0, 30°C, recombinant enzyme) [Talaromyces marneffei]
Specific activity: 0.24 µmol/min/mg (recombinant enzyme expressed without GroEL/ES, pH 8.0, 30°C) [Talaromyces marneffei]; 0.28 µmol/min/mg (recombinant enzyme expressed without GroEL/ES, pH 8.0, 30°C) [Fusarium verticillioides]; 0.64 µmol/min/mg (recombinant enzyme coexpressed with GroEL/ES, pH 8.0, 30°C) [Fusarium verticillioides]; 0.7 µmol/min/mg (recombinant enzyme coexpressed with GroEL/ES, pH 8.0, 30°C) [Talaromyces marneffei]
pH optimum: 8 (assay at) [Fusarium verticillioides, Talaromyces marneffei]
Temperature optimum: 30 °C (assay at) [Fusarium verticillioides, Talaromyces marneffei]
pH stability: sharp drop in activity between pH 11.0 and pH 11.5, profile overview [Fusarium verticillioides]; 5.5 (purified recombinant enzyme, room temperature, 2 h, 60% activity remaining) [Fusarium verticillioides]; 6 (purified recombinant enzyme, room temperature, 2 h, 80% activity remaining) [Fusarium verticillioides]; 6.5-11 (purified recombinant enzyme, room temperature, 2 h, 90-100% activity remaining) [Fusarium verticillioides]; 6.5-8.7 (recombinant enzyme in cell-free extract, room temperature, 2 h, 70% activity remaining at pH 6.5 and pH 8.7, profile overview) [Talaromyces marneffei]; 7 (purified recombinant enzyme, room temperature, 2 h, completely stable) [Talaromyces marneffei]; 9.5 (and above, purified recombinant enzyme, room temperature, 2 h, no activity remaining) [Talaromyces marneffei]; 11.5 (purified recombinant enzyme, room temperature, 2 h, no activity remaining) [Fusarium verticillioides]
Thermal stability: 25-40 °C (purified recombinant enzyme, pH 8.0, 1 h, stable) [Fusarium verticillioides]; 25-35 °C (recombinant enzyme in cell-free extract, pH 8.0, 1 h, stable) [Talaromyces marneffei]; 40 °C (recombinant enzyme in cell-free extract, pH 8.0, 1 h, 20% activity remaining) [Talaromyces marneffei]; 45 °C (purified recombinant enzyme, pH 8.0, 1 h, 90% activity remaining) [Fusarium verticillioides]; 50 °C (purified recombinant enzyme, pH 8.0, 1 h, 50% activity remaining) [Fusarium verticillioides]; 55 °C (and above, purified recombinant enzyme, pH 8.0, 1 h, no activity remaining) [Fusarium verticillioides]; 55 °C (and above, recombinant enzyme in cell-free extract, pH 8.0, 1 h, no activity remaining) [Talaromyces marneffei]
Cloning: expression in Escherichia coli strain BL21-Gold (DE3) [Fusarium verticillioides]; expression in Escherichia coli strain BL21-Gold (DE3), co-expression of GroEL/ES [Talaromyces marneffei]
Purification: recombinant enzyme 4fold from Escherichia coli strain BL21-Gold (DE3), co-purifiication with GroEL [Talaromyces marneffei]; recombinant enzyme 9fold from Escherichia coli strain BL21-Gold (DE3) co-purifiication with GroEL, the two proteins are further separated by gel filtration [Fusarium verticillioides]

Zhang, Z.J.; Xu, J.H.; He, Y.C.; Ouyang, L.M.; Liu, Y.Y. Cloning and biochemical properties of a highly thermostable and enantioselective nitrilase from Alcaligenes sp. ECU0401 and its potential for (R)-(-)-mandelic acid production (2011), Bioprocess Biosyst. Eng., 34, 315-322.
Organisms: Alcaligenes sp., Alcaligenes sp. ECU0401
Protein: C5IIS9 [Alcaligenes sp., Alcaligenes sp. ECU0401]
Substrates and products: (R,S)-2-hydroxy-2-phenylacetonitrile + 2 H2O -> (R)-2-hydroxy-2-phenylacetic acid + NH3 (i.e. (R,S)-mandelonitrile, preferred substrate, highly enantioselective reaction) [Alcaligenes sp., Alcaligenes sp. ECU0401]; 2-chloromandelonitrile + 2 H2O -> 2-chloromandelic acid + NH3 [Alcaligenes sp., Alcaligenes sp. ECU0401]; 2-phenylglycinonitrile + 2 H2O -> amino(phenyl)acetic acid + NH3 [Alcaligenes sp.]; acetonitrile + 2 H2O -> acetic acid + NH3 [Alcaligenes sp., Alcaligenes sp. ECU0401]; benzyl cyanide + 2 H2O -> phenylacetic acid + NH3 [Alcaligenes sp.]; glycolonitrile + 2 H2O -> glycolic acid + NH3 [Alcaligenes sp.]; iminodiacetonitrile + 2 H2O -> iminodiacetic acid + 2 NH3 [Alcaligenes sp., Alcaligenes sp. ECU0401]; substrate specificity, overview. No activity with diaminomaleonitrile, 2,3-dicyanopyrazine, 4-hydroxybenzonitrile, 2-cyano-3-phenylpropionitrile, 4-aminophthalonitrile, and 4-nitrophthalonitrile [Alcaligenes sp., Alcaligenes sp. ECU0401]
Metals and ions: Co2+ (slightly activating at 1 mM, slightly inhibitory at 5 mM) [Alcaligenes sp.]; Li+ (activating at 1 mM to 133%, slightly inhibitory at 5 mM) [Alcaligenes sp.]; Mn2+ (slightly activating at 1 mM, not at 5 mM) [Alcaligenes sp.]
Activators (+): EDTA (slightly activating at 1 mM, not at 5 mM) [Alcaligenes sp.]
Inhibitors (-): Ag+ [Alcaligenes sp.]; Ca2+ [Alcaligenes sp.]; Co2+ [Alcaligenes sp.]; Cu2+ [Alcaligenes sp.]; EDTA [Alcaligenes sp.]; Fe2+ [Alcaligenes sp.]; Fe3+ [Alcaligenes sp.]; Hg2+ [Alcaligenes sp.]; Li+ [Alcaligenes sp.]; Mg2+ [Alcaligenes sp.]; Ni2+ [Alcaligenes sp.]; Pb2+ [Alcaligenes sp.]; Zn2+ [Alcaligenes sp.]
KM: 21.8 mM for (R,S)-2-hydroxy-2-phenylacetonitrile (pH 8.0, 40°C, recombinant enzyme) [Alcaligenes sp.]
Specific activity: 19 µmol/min/mg (substrate mandelonitrile, purified recombinant enzyme, pH 8.0, 40°C) [Alcaligenes sp.]
Subunits: decamer [Alcaligenes sp.]
Molecular weight: 376000 Da (recombinant enzyme, gel filtration) [Alcaligenes sp.]
pH optimum: 8 [Alcaligenes sp.]
Temperature optimum: 40-45 °C [Alcaligenes sp.]
pI: 5.28 (two-dimensional electrophoresis) [Alcaligenes sp.]
pH stability: 9 (purified recombinant enzyme, half-life is 4 h) [Alcaligenes sp.]
Cloning: expression of His6-tagged enzyme in Escherichia coli strain BL21(DE3)/pSH [Alcaligenes sp.]
Purification: recombinant His6-tagged enzyme from Escherichia coli strain BL21(DE3)/pSH by nickel affinity chromatography [Alcaligenes sp.]

Nageshwar, Y.V.; Sheelu, G.; Shambhu, R.R.; Muluka, H.; Mehdi, N.; Malik, M.S.; Kamal, A. Optimization of nitrilase production from Alcaligenes faecalis MTCC 10757 (IICT-A3): effect of inducers on substrate specificity (2011), Bioprocess Biosyst. Eng., 34, 515-523.
Organisms: Alcaligenes faecalis, Alcaligenes faecalis MTCC 10757
Protein: IICT-A3 [Alcaligenes faecalis, Alcaligenes faecalis MTCC 10757]
Natural substrates and products: 2,4-dichlorophenyl acetonitrile + 2 H2O -> 2,4-dichlorophenyl acetic acid + NH3 [Alcaligenes faecalis]; 2-amino-4-methylbenzonitrile + 2 H2O -> 2-amino-4-methylbenzoic acid + NH3 [Alcaligenes faecalis]; 2-amino-5-chloro-benzonitrile + 2 H2O -> 2-amino-5-chloro-benzoic acid + NH3 [Alcaligenes faecalis]; 2-amino-6-chloro-benzonitrile + 2 H2O -> 2-amino-6-chloro-benzoic acid + NH3 (good substrate, when the cells are induced by benzonitrile) [Alcaligenes faecalis]; 2-aminobenzonitrile + 2 H2O -> 2-aminobenzoic acid + NH3 [Alcaligenes faecalis]; 2-cyanopyridine + 2 H2O -> pyridine 2-carboxylic acid + NH3 [Alcaligenes faecalis, Alcaligenes faecalis MTCC 10757]; 3,4,5-trimethoxybenzonitrile + 2 H2O -> 3,4,5-trimethoxybenzoic acid + NH3 [Alcaligenes faecalis]; 3-cyanopyridine + 2 H2O -> pyridine 3-carboxylic acid + NH3 [Alcaligenes faecalis, Alcaligenes faecalis MTCC 10757]; 3-furonitrile + 2 H2O -> furan 3-carboxylic acid + NH3 [Alcaligenes faecalis]; 4,5-dimethoxybenzonitrile + 2 H2O -> 4,5-dimethoxybenzoic acid + NH3 [Alcaligenes faecalis]; 4-bromobenzonitrile + 2 H2O -> 4-bromobenzoic acid + NH3 [Alcaligenes faecalis]; 4-chlorobenzonitrile + 2 H2O -> 4-chlorobenzoic acid + NH3 [Alcaligenes faecalis]; 4-cyanopyridine + 2 H2O -> pyridine 4-carboxylic acid + NH3 [Alcaligenes faecalis]; 4-fluorobenzonitrile + 2 H2O -> 4-fluorobenzoic acid + NH3 [Alcaligenes faecalis]; 4-methoxy-2-nitrobenzonitrile + 2 H2O -> 4-methoxy-2-nitrobenzoic acid + NH3 [Alcaligenes faecalis]; 4-methoxybenzonitrile + 2 H2O -> 4-methoxybenzoic acid + NH3 [Alcaligenes faecalis]; acetonitrile + 2 H2O -> acetic acid + NH3 [Alcaligenes faecalis]; acrylonitrile + 2 H2O -> acrylic acid + NH3 (preferred substrate, acrylonitrile is also a good inducer of enzyme production) [Alcaligenes faecalis]; adiponitrile + 2 H2O -> adipic acid + NH3 [Alcaligenes faecalis]; benzonitrile + 2 H2O -> benzoic acid + NH3 (preferred substrate, when the cells are induced by benzonitrile) [Alcaligenes faecalis, Alcaligenes faecalis MTCC 10757]; indole acetonitrile + 2 H2O -> indole acetic acid + NH3 [Alcaligenes faecalis]; the enzyme hydrolyzes aliphatic, heterocyclic and aromatic nitriles with different substitutions, and is efficient in conversion of both aliphatic and aromatic nitriles. Substrate specificity in vivo is dependent on the inducer component, overview [Alcaligenes faecalis, Alcaligenes faecalis MTCC 10757]; succinonitrile + 2 H2O -> succinic acid + NH3 [Alcaligenes faecalis]; valeronitrile + 2 H2O -> valeric acid + NH3 [Alcaligenes faecalis]
Substrates and products: the enzyme hydrolyzes aliphatic, heterocyclic and aromatic nitriles with different substitutions, and is efficient in conversion of both aliphatic and aromatic nitriles. No activity with any inducer on malononitrile [Alcaligenes faecalis, Alcaligenes faecalis MTCC 10757]
Expression: up-regulated (induction by epsilon-caprolactam, 3-cyanopyridine, acrylonitrile, and benzonitrile) [Alcaligenes faecalis]
Source tissue: cell culture (optimization of enzyme production, best conditions are glucose 1.0%, acrylonitrile 0.1%, pH 7.0) [Alcaligenes faecalis]
pH optimum: 8 [Alcaligenes faecalis]
pH range: 6-9 (activity range, profile, overview) [Alcaligenes faecalis]
Temperature optimum: 35 °C [Alcaligenes faecalis]
Temperature range: 25-50 °C (activity range, profile, overview) [Alcaligenes faecalis]
Thermal stability: 50 °C (stable up to 6 h) [Alcaligenes faecalis]

Kaplan, O.; Bezouska, K.; Plihal, O.; Ettrich, R.; Kulik, N.; Vanek, O.; Kavan, D.; Benada, O.; Malandra, A.; Sveda, O.; Vesela, A.B.; Rinagelova, A.; Slamova, K.; Cantarella, M.; Felsberg, J.; Duskova, J.; Dohnalek, J.; Kotik, M.; Kren, V.; Martinkova, L. Heterologous expression, purification and characterization of nitrilase from Aspergillus niger K10 (2011), BMC Biotechnol., 11, 2.
Organisms: Aspergillus niger, Aspergillus niger K10
Protein: A9QXE0 [Aspergillus niger, Aspergillus niger K10]
Substrates and products: 2-cyanopyridine + 2 H2O -> pyridine 2-carboxylic acid + NH3 [Aspergillus niger, Aspergillus niger K10]; 3-chlorobenzonitrile + 2 H2O -> 3-chlorobenzoic acid + NH3 [Aspergillus niger]; 3-cyanopyridine + 2 H2O -> nicotinic acid + NH3 [Aspergillus niger, Aspergillus niger K10]; 4-chlorobenzonitrile + 2 H2O -> 4-chlorobenzoic acid + NH3 [Aspergillus niger]; 4-cyanopyridine + 2 H2O -> pyridine 4-carboxylic acid + NH3 [Aspergillus niger, Aspergillus niger K10]; substrate specificity and chemoselectivity of native and recombinant enzymes, no activity of both with 2-chlorobenzonitrile, 2-phenylpropionitrile, overview [Aspergillus niger, Aspergillus niger K10]; phenylacetonitrile + 2 H2O -> phenylacetic acid + NH3 (low activity with the native enzyme, poor activity with the recombinant enzyme) [Aspergillus niger, Aspergillus niger K10]
Function: native and recombinant Escherichia coli-expressed enzymes differ in substrate specificity, acid/amide ratio, reaction optima and stability [Aspergillus niger]
Post-translational modification: proteolytic modification (the mature enzyme is reduced in size by about 4 kDa compared to the unprocessed enzyme, cleavage of the C-terminal peptide) [Aspergillus niger]
Subunits: homology modelling and molecular dynamics, overview [Aspergillus niger]; multimer (x * 42700, recombinant enzyme, SDS-PAGE, x * 38500, native enzyme, SDS-PAGE, the multimeric nitrilase is composed of 12-16 subunits, mass spectrometry, analytical centrifugation, and dynamic light scattering, modelling) [Aspergillus niger]
Molecular weight: 38500 Da (x * 42700, recombinant enzyme, SDS-PAGE, x * 38500, native enzyme, SDS-PAGE, the multimeric nitrilase is composed of 12-16 subunits, mass spectrometry, analytical centrifugation, and dynamic light scattering, modelling) [Aspergillus niger]; 42700 Da (x * 42700, recombinant enzyme, SDS-PAGE, x * 38500, native enzyme, SDS-PAGE, the multimeric nitrilase is composed of 12-16 subunits, mass spectrometry, analytical centrifugation, and dynamic light scattering, modelling) [Aspergillus niger]
Stability: the purified native and recombinant enzyme are stabilized by glycine at 1% w/v, sucrose at 10% w/v, D-glucose at 10% w/v, trehalose at 10% w/v, D-sorbitol at 10% w/v, xylitol at 10% w/v, D-myo-inositol at 10%, D-glycerol at 10% w/v, and bovine serum albumin at 0.1-1.0% w/v, in different extents, overview [Aspergillus niger]
Cloning: DNA and amino acid sequence determination and analysis, sequence comparison, recombinant expression in Escherichia coli strain BL21-Gold(DE3)/pOK101/pTf16, no cleavage of the C-terminal peptide of the enzyme in the recombinant bacteria [Aspergillus niger]
Purification: recombinant enzyme 2fold from Escherichia coli strain BL21-Gold(DE3)/pOK101/pTf16, further purification of the refolded recombinant enzyme after 1 month storage by gel filtration [Aspergillus niger]
Renaturation: recombinant enzyme is fully denatured in 6 M guanidine-HCl and 2 M Tris-carboxyethylphosphine and refolded in vitro [Aspergillus niger]

Liu, Z.Q.; Zhou, M.; Zhang, X.H.; Xu, J.M.; Xue, Y.P.; Zheng, Y.G. Biosynthesis of iminodiacetic acid from iminodiacetonitrile by immobilized recombinant Escherichia coli harboring nitrilase (2012), J. Mol. Microbiol. Biotechnol., 22, 35-47.
Organisms: Acidovorax facilis
Protein: nitA (Q1W2L4)
Substrates and products: 2,2-dimethylcyclopropyl cyanide + 2 H2O -> 2,2-dimethylcyclopropyl carboxylate + NH3; 2-amino-2,3-dimethylbutanenitrile + 2 H2O -> ? + NH3; 2-aminobutyronitrile + 2 H2O -> 2-aminobutyric acid + NH3 (high activity); 3-hydroxy-glutaronitrile + 2 H2O -> 3-hydroxy-glutaric acid + NH3; 4-aminobenzonitrile + 2 H2O -> 4-aminobenzoic acid + NH3; 4-methoxybenzyl cyanide + 2 H2O -> 4-methoxyphenylacetic acid + NH3 (very low activity); acetonitrile + 2 H2O -> acetic acid + NH3; acrylonitrile + 2 H2O -> acrylic acid + NH3 (very low activity); adiponitrile + 2 H2O -> adipic acid + NH3 (high activity); benzonitrile + 2 H2O -> benzoic acid + NH3; glycolonitrile + 2 H2O -> glycolic acid + NH3 (high activity); iminodiacetonitrile + 2 H2O -> iminodiacetic acid + 2 NH3 (high activity); substrate specificity of immobilized and free Escherichia coli cells recombinantly expressing the Acidovorax facilis nitrilase, overview. No activity with mandelonitrile, o-methoxyphenylacetonitrile, m-methoxyphenylacetonitrile, p-methoxyphenylacetonitrile, and phenylacetonitrile
Metals and ions: Ca2+ (at concentrations of CaCl2 of 1.0-5.0%, the activity of nitrilase decreases sharply, higher concentration of CaCl 2 seem to have a poisoning effect on the cells)
Specific activity: 44 µmol/min/mg (enzyme activity in immobilized cells, pH and temperature not specified in the publication)
Variants: immobilization and stabilization of Escherichia coli cells in 8.0% polyvinyl alcohol and 1.0% sodium alginate copolymer recombinantly expressing the Acidovorax facilis nitrilase for stable production of iminoacetic acid, method optimization, overview. Maximum relative nitrilase activity with 1.0% CaCl2, and 5.0% wet cells, with 1.0% iminodiacetonitrile in distilled water at 40°C. Substrate specificity of immobilized and free cells, overview. Ca2+ can stabilize the cells, but is toxic at concentrations above 1% leading to a sharp decrease in nitrilase activity of immobilized cells. Immobilized and free cells display different sensitivity towards temperatures ranging from 25°C to 70°C, with optimal tempartures of 40°C and 45°C, respectively. Comparison of operational and storage stability of free and immobilized cells, overview
Subunits: x * 43000, about, sequence calculation and SDS-PAGE
Molecular weight: 43000 Da (x * 43000, about, sequence calculation and SDS-PAGE)
Temperature optimum: 40 °C (in vivo assay, recombinant cells)
Cloning: functional expression in Escherichia coli strain BL21 (DE3)
Application: synthesis (the enzyme is useful fpr synthesis of iminodiacetic acid, which is widely used as an intermediate in the manufacture of chelating agents, glyphosate herbicides and surfactants)

Ishikawa, T.; Okazaki, K.; Nagaoka, T.; Itoh, K.; Mitsui, T.; Hori, H. Isoform-specific localization of Brassica rapa nitrilases in root infected with Plasmodiophora brassicae revealed using in situ hybridization probes improved with locked nucleic acids (2010), J. Plant Growth Regul., 29, 210-222.
Organisms: Brassica rapa
Protein: cv. Natsumaki 13-gou kokabu, isozyme-specific genes BrNIT-T1 and BrNITT2
Source tissue: isoform-specific localization of transcripts of Brassica rapa nitrilase genes in clubroot tissue infected with Plasmodiophora brassicae. Isozyme BrNIT-T1 is strongly expressed in cells containing expanding secondary plasmodia of Plasmodiophora brassicae, but not in cells containing resting spores. Isozyme BrNITT2 transcripts are localized in noninfected cells rather than infected cells during the clubroot growth phase but coexist with mature resting spores at a later phase of clubroot development. In situ hybridization, overview
Cloning: isozyme expression analysis by quantitative by real-time PCR
Names used: BrNIT-T